EC 2.4.1.399: phenyllactate glucosyltransferase

Class: Transferases (EC 2.-.-.-) > Glycosyltransferases (EC 2.4.-.-) > Hexosyltransferases (EC 2.4.1.-)
Reaction catalysed:
- (R)-3-phenyllactate + UDP-alpha-D-glucose = (R)-3-phenyllactyl-beta-D-glucose + UDP
Rhea reactions: (R)-3-phenyllactate + UDP-alpha-D-glucose = (R)-3-phenyllactyl-beta-D-glucose + UDP (RHEA:85407)
Comments:
- Isolated from the plant Atropa belladonna (deadly nightshade).
- Involved in the biosynthesis of littorine.
Pathways recorded on its proteins:
- Secondary metabolite biosynthesis (1)

Swiss-Prot proteins (1 in 1 organisms):
- Atropa belladonna (Belladonna) (Deadly nightshade): UGT1 (A0A3B6XRM0)
